Pathophysiological implications of Fet-A in the course of metabolic and cardiovascular diseases
Pathophysiological Implication of Fetuin-A Glycoprotein in the Development of Metabolic Disorders: A Concise Review. Lynda Bourebaba, et al. J Clin Med. 2019 Dec;8(12):2033. PMC6947209, F2

Pathophysiological implications of Fet-A in the course of metabolic and cardiovascular diseases. Excessive release of Free fatty acids (FFAs) and overaccumulation of glucose in the bloodstream stimulate the biosynthesis of Fetuin-A from hepatocytes through activation of both Nuclear factor kappa B (NF-κB) and ERK 1/2 pathways. Fet-A acts then as an insulin signaling pathway inhibitor by modulating the kinase reaction initiated by insulin on insulin-receptor tyrosine kinase autophosphorylation; insulin-sensitive tissues become less responsive to insulin, triggering insulin resistance. Meanwhile, Fet-A functions as an adaptor between FFA and Toll like receptor 4 (TLR4) signaling in lipid-induced inflammation, and TLR4 signaling leads to the activation of NF-κB and Activator protein 1 (AP-1), which can then upregulate the transcription of inflammatory genes, resulting in the production of inflammatory cytokines that can lead to insulin resistance. On the other hand, decreased Fet-A synthesis is strongly correlated with excessive vascular calcification and general heart failure, as the Fet-A-stabilization effect toward insoluble calcium and phosphate crystals is no longer properly achieved.

Automatic matches of the figure's words to Homo sapiens gene names (unchecked): MAPK3, NFKB1, NFKB2, REL, RELA, RELB, TLR4
